DTMP biosynthesis via salvage pathway in Homo sapiens (Human)

Class: Pyrimidine metabolism

Sub-pathway: dTMP from thymine
Step 1 of 2: Thymidine phosphorylase, gene TYMP, UniProt P19971, EC 2.4.2.4
  thymidine + phosphate => 2-deoxy-alpha-D-ribose 1-phosphate + thymine [RHEA:16037] PMID:1590793
  Function: May have a role in maintaining the integrity of the blood vessels. Has growth promoting activity on endothelial cells, angiogenic activity in vivo and chemotactic activity on endothelial cells in vitro.
  Function: Catalyzes the reversible phosphorolysis of thymidine. The produced molecules are then utilized as carbon and energy sources or in the rescue of pyrimidine bases for nucleotide synthesis.
  Evidence for the pathway: experimental (PMID:1590793)
